App (MGI:MGI:88059)
GO-CAM causal activity model. Organism: Mus musculus.

Annotated activities:
- App has RNA polymerase II cis-regulatory region sequence-specific DNA binding; input Mme [direct assay: PMID 15944124]
- App has identical protein binding [sequence orthology: PMID 23986251]
- App acts causally upstream of or within smooth endoplasmic reticulum calcium ion homeostasis (occurs in CNS neuron (sensu Vertebrata); occurs in hippocampus) [genetic interaction: PMID 12431992]
- App acts causally upstream of or within locomotory behavior [genetic interaction: PMID 9461064]
- App acts causally upstream of or within negative regulation of neuron differentiation (occurs in telencephalon ventricular layer) [genetic interaction: PMID 18278038]
- App acts causally upstream of or within extracellular matrix organization (occurs in cerebral cortex) [genetic interaction: PMID 15385965]
- App acts causally upstream of or within cognition [direct assay: PMID 25592972]
- App acts causally upstream of or within neuron apoptotic process [genetic interaction: PMID 16478525]
- App acts causally upstream of or within positive regulation of mitotic cell cycle [mutant phenotype: PMID 15561424]
- App acts causally upstream of or within regulation of multicellular organism growth [mutant phenotype: PMID 9754878]
- App acts causally upstream of or within adult locomotory behavior [mutant phenotype: PMID 10188929]
- App acts causally upstream of or within regulation of protein binding [mutant phenotype: PMID 17920016]
- App acts causally upstream of or within response to oxidative stress [genetic interaction: PMID 16478525]
- App acts causally upstream of or within axon midline choice point recognition (occurs in CNS neuron (sensu Vertebrata); occurs in corpus callosum) [mutant phenotype: PMID 8001115]
- App acts causally upstream of or within endocytosis [mutant phenotype: PMID 16025111]
- App acts causally upstream of or within forebrain development (results in development of corpus callosum) [mutant phenotype: PMID 10200318, PMID 8001115]
- App acts causally upstream of or within neuromuscular process controlling balance [genetic interaction: PMID 9461064]
- App acts causally upstream of or within protein phosphorylation [mutant phenotype: PMID 16025111]
- App acts causally upstream of or within neuron projection development [direct assay: PMID 8083748]
- App acts causally upstream of or within synaptic assembly at neuromuscular junction [genetic interaction: PMID 15689559]
- App acts causally upstream of or within axo-dendritic transport (occurs in neuron; occurs in sciatic nerve) [mutant phenotype: PMID 11740561]
- App acts causally upstream of or within positive regulation of transcription by RNA polymerase II (input Mme) [direct assay: PMID 15944124]
- App acts causally upstream of or within neuron remodeling (occurs in CNS neuron (sensu Vertebrata); occurs in hippocampus) [mutant phenotype: PMID 10219973]
- App acts causally upstream of or within forebrain development [genetic interaction: PMID 15385965]
- App acts causally upstream of or within regulation of synapse structure or activity [mutant phenotype: PMID 10219973]
- App acts causally upstream of or within dendrite development (occurs in cortical layer I; occurs in pyramidal neuron) [mutant phenotype: PMID 10188929]
- App acts causally upstream of or within intracellular copper ion homeostasis (occurs in embryo; occurs in fibroblast) [genetic interaction: PMID 15447675]
- App acts causally upstream of or within cytosolic mRNA polyadenylation [direct assay: PMID 16314516]
- App acts causally upstream of or within dendrite development (occurs in dentate gyrus hilus; occurs in pyramidal neuron) [mutant phenotype: PMID 10188929]
- App acts causally upstream of or within mating behavior [genetic interaction: PMID 9461064]
- App acts causally upstream of or within cholesterol metabolic process [mutant phenotype: PMID 17920016]
- App acts causally upstream of or within dendrite development (occurs in CNS neuron (sensu Vertebrata); occurs in hippocampus) [mutant phenotype: PMID 9390996]
- App acts causally upstream of or within dendrite development (occurs in pyramidal neuron; occurs in hippocampus CA3) [mutant phenotype: PMID 10188929]
- App acts causally upstream of or within visual learning [mutant phenotype: PMID 10338291]
- App acts causally upstream of or within obsolete regulation of epidermal growth factor-activated receptor activity [genetic interaction: PMID 17556541]
- App acts causally upstream of or within ionotropic glutamate receptor signaling pathway [mutant phenotype: PMID 16025111]
- App acts causally upstream of or within collateral sprouting in absence of injury (occurs in motor neuron; occurs in sternomastoid) [genetic interaction: PMID 15689559]
- App acts causally upstream of or within dendrite development (occurs in sternomastoid; occurs in motor neuron) [genetic interaction: PMID 15689559]
- App acts causally upstream of or within axo-dendritic transport (occurs in CNS neuron (sensu Vertebrata); occurs in hippocampus) [genetic interaction: PMID 20829454]
- App acts causally upstream of or within axonogenesis (occurs in hippocampus; occurs in CNS neuron (sensu Vertebrata)) [mutant phenotype: PMID 9390996]
- App acts causally upstream of or within negative regulation of neuron differentiation [direct assay: PMID 18278038]
- App acts causally upstream of or within regulation of gene expression (input Mme) [direct assay: PMID 12074840]
- App acts causally upstream of or within intracellular copper ion homeostasis (occurs in cerebral cortex) [mutant phenotype: PMID 10526140]
- App acts causally upstream of or within not axo-dendritic transport (occurs in neuron) [mutant phenotype: PMID 15745965]
- App acts causally upstream of or within regulation of translation [direct assay: PMID 16314516]
- App acts causally upstream of or within axo-dendritic transport (occurs in corpus callosum; occurs in neuron) [mutant phenotype: PMID 11740561]
- App acts causally upstream of or within suckling behavior [genetic interaction: PMID 9461064]
- App acts causally upstream of or within forebrain development (results in development of hippocampus) [mutant phenotype: PMID 10200318]
- App acts causally upstream of or within positive regulation of G2/M transition of mitotic cell cycle [mutant phenotype: PMID 15561424]
- App acts causally upstream of or within intracellular copper ion homeostasis (occurs in cerebral cortex; occurs in CNS neuron (sensu Vertebrata)) [genetic interaction: PMID 15447675]
- App has protein binding; input Lrp8; occurs in neuron [physical interaction: PMID 16227578]
- App has protein binding; input Nipsnap1 [physical interaction: PMID 20497468]
- App has protein binding; input Ldlrad3 [physical interaction: PMID 21795536]
- App has protein binding; input Cntn2 [physical interaction: PMID 18278038]
- App has protein binding; input Spon1 [physical interaction: PMID 16227578]
- App has protein binding; input Cpeb1 [physical interaction: PMID 16314516]
Other statements:
- App (located in COPII-coated ER to Golgi transport vesicle) [direct assay: PMID 19966784]
- App (located in Golgi apparatus) [direct assay: PMID 16018997]
- App (located in apical part of cell (part of cerebral cortex ventricular layer; part of neurecto-epithelial cell)) [direct assay: PMID 15561424]
- App (located in axon (part of neuron; part of sciatic nerve)) [direct assay: PMID 15745965]
- App (located in cell surface) [direct assay: PMID 16227578]
- App (located in cell-cell junction) [direct assay: PMID 23793062]
- App (located in ciliary rootlet) [direct assay: PMID 16018997]
- App (located in cytoplasm (part of cell of skeletal muscle)) [direct assay: PMID 10845772]
- App (located in cytoplasmic vesicle (part of sciatic nerve; part of neuron)) [direct assay: PMID 11740561]
- App (located in early endosome) [direct assay: PMID 25592972]
- App (located in membrane (part of skeletal musculature; part of cell of skeletal muscle)) [direct assay: PMID 10845772]
- App (located in membrane) [direct assay: PMID 12927782]
- App (located in membrane) [direct assay: PMID 15886206]
- App (located in neuromuscular junction (part of gastrocnemius muscle)) [direct assay: PMID 10845772]
- App (located in neuron projection) [direct assay: PMID 16301330]
- App (located in perinuclear region of cytoplasm (part of cranial ganglion; part of neuron)) [direct assay: PMID 8207383]
- App (located in perinuclear region of cytoplasm (part of future hindbrain; part of neuron)) [direct assay: PMID 8207383]
- App (located in perinuclear region of cytoplasm (part of future midbrain floor plate; part of neuron)) [direct assay: PMID 8207383]
- App (located in perinuclear region of cytoplasm (part of future midbrain lateral wall; part of neuron)) [direct assay: PMID 8207383]
- App (located in perinuclear region of cytoplasm (part of neuron; part of neural tube floor plate)) [direct assay: PMID 8207383]
- App (located in plasma membrane) [direct assay: PMID 15009636]
- App (located in spindle midzone (part of cerebral cortex ventricular layer; part of neuroblast (sensu Vertebrata))) [direct assay: PMID 15561424]
- App (located in synaptic vesicle) [direct assay: PMID 25438880]
- App (part of signaling receptor complex) [sequence orthology: PMID 23382219]
- axon (part of sciatic nerve) [direct assay: PMID 11740561]
- cytoplasmic vesicle (part of sciatic nerve) [direct assay: PMID 15745965]